Compound: Jamaicamide
KEGG compound C15826

Properties
Type: PKNRP
Organism: Lyngbya majuscula
Gene: 0 JamC [UP:Q6E7K7]; 1 JamE [UP:Q6E7K5]; 2 JamJ [UP:Q6E7K0]; 3 JamK [UP:Q6E7J9]; 4-5 JamL [UP:Q6E7J8]; 6 JamM [UP:Q6E7J7]; 7 JamO [UP:Q6E7J5]; 8 JamP [UP:Q6E7J4]

Comment
Jamaicamide A
Jamaicamide B
Jamaicamide C

Cross-references
PubChem: 47205151
